EC 3.4.17.4: Gly-Xaa carboxypeptidase (BRENDA)
Reaction: Release of a C-terminal amino acid from a peptide in which glycine is the penultimate amino acid, e.g. Z-Gly-/-Leu
Class: Gly-Xaa carboxypeptidase

Chikuma, T.; Kishii, M.; Taguchi, K.; Yajima, R.; Kato, T.; Loh, Y.P.; Ishii, Y.; Tanaka, A. High-performance liquid chromatographic-colorimetric assay for glycine carboxypeptidase activity (1997), J. Chromatogr. B, 703, 45-51.
Organisms: Bos taurus, Mus musculus
Substrates and products: 4-dimethylaminoazobenzene-4'-sulfonyl-Gly-L-Phe-Gly + H2O -> 4-dimethylaminoazobenzene-4'-sulfonyl-Gly-L-Phe (product: enzyme assay is based on the detection of the product using HPLC to separate it from the substrate) [Mus musculus, Bos taurus]
Metals and ions: CaCl2 (0.1 mM and 1 mM, 108.9% and 105.5% compared to a control without additives) [Bos taurus]; MgCl2 (0.1 mM and 1 mM, 109.8% and 103.4% compared to a control without additives) [Bos taurus]; Mn2+ (MnCl2, 0.1 mM and 1 mM, 106.3% and 104.2% compared to a control without additives) [Bos taurus]; Zn2+ (ZnSO4, 0.1 mM and 1 mM, 97.6% and 69.6% compared to a control without additives) [Bos taurus]
Activators (+): no effect by addition of FAD, FMN, NADPH, NADP+, NADH, NAD+ [Bos taurus]
Inhibitors (-): 1,10-phenanthroline (0.1 mM and 1 mM, 95.6% and 74.7% compared to a control without additives) [Bos taurus]; Ag+ (AgNO3, 0.1 mM and 1 mM, complete inhibition) [Bos taurus]; CuSO4 (complete inhibition at 1 mM, 39% inhibition at 0.1 mM) [Bos taurus]; diisopropylphosphorofluoridate (0.1 mM and 1 mM, 32.3% and 24.3% compared to a control without additives) [Bos taurus]; EDTA (0.1 mM and 1 mM, 105% and 96.1% compared to a control without additives) [Bos taurus]; iodoacetate (0.1 mM and 1 mM, 110.5% and 94.8% compared to a control without additives) [Bos taurus]; p-chloromercuriphenylsulfonic acid (0.1 mM and 1 mM, complete inhibition) [Bos taurus]; PMSF (0.1 mM and 1 mM, 78.1% and 21.4% compared to a control without additives) [Bos taurus]
KM: 0.0211 mM for 4-dimethylaminoazobenzene-4'-sulfonyl-Gly-L-Phe-Gly [Bos taurus]
Specific activity: 0.000000113 µmol/min/mg (six-week-old animal) [Mus musculus]; 0.000000115 µmol/min/mg (six-week-old animal) [Mus musculus]; 0.000000116 µmol/min/mg (six-week-old animal) [Mus musculus]; 0.000001917 µmol/min/mg (six-week-old animal) [Mus musculus]; 0.00000415 µmol/min/mg (six-week-old animal) [Mus musculus]; 0.00000845 µmol/min/mg (six-week-old animal) [Mus musculus]
Source tissue: brain [Mus musculus]; hypophysis [Bos taurus]; kidney [Mus musculus]; liver [Mus musculus]; lung [Mus musculus]; spleen [Mus musculus]; testis [Mus musculus]
pH optimum: 4.8-5.4 (4-dimethylaminoazobenzene-4'-sulfonyl-Gly-L-Phe-Gly as substrate, 50 mM sodium acetate buffer) [Bos taurus]
pH range: 4.2-6.5 (pH 4.2: 28% of the maximal activity, pH 6.5: 43% of the maximal activity) [Bos taurus]

Felix, F.; Brouillet, N. Purification et proprietes de deux peptidases de levure de brasserie (1966), Biochim. Biophys. Acta, 122, 127-144.
Organisms: Saccharomyces cerevisiae
Substrates and products: benzoyl-Gly-Gly + H2O -> ? (7.2% of the activity compared to benzyloxycarbonyl-Gly-Leu); benzoyl-Gly-Lys + H2O -> ? (2% of the activity compared to benzyloxycarbonyl-Gly-Leu); benzyloxycarbonyl-Ala-Arg(NO2) + H2O -> benzyloxycarbonyl-Ala + nitroarginine (21% of the activity compared to benzyloxycarbonyl-Gly-Leu); Benzyloxycarbonyl-Ala-Phe + H2O -> Benzyloxycarbonyl-Ala + Phe (10% of the activity compared to benzyloxycarbonyl-Gly-Leu); Benzyloxycarbonyl-Glu-Tyr + H2O -> Benzyloxycarbonyl-Glu + Tyr (1.1% of the activity compared to benzyloxycarbonyl-Gly-Leu); benzyloxycarbonyl-Gly-Glu + H2O -> benzyloxycarbonyl-Gly + Glu (31% of the activity compared to benzyloxycarbonyl-Gly-Leu); benzyloxycarbonyl-Gly-Gly + H2O -> benzyloxycarbonyl-Gly + Gly (13% of the activity compared to benzyloxycarbonyl-Gly-Leu); Benzyloxycarbonyl-Gly-Leu + H2O -> Benzyloxycarbonyl-Gly + Leu (best substrate); Benzyloxycarbonyl-Gly-Phe + H2O -> Benzyloxycarbonyl-Gly + Phe (31% of the activity compared to benzyloxycarbonyl-Gly-Leu); benzyloxycarbonyl-Phe-Leu + H2O -> benzyloxycarbonyl-Phe + Leu (1.5% of the activity compared to benzyloxycarbonyl-Gly-Leu); benzyloxycarbonyl-Phe-Met + H2O -> benzyloxycarbonyl-Phe + Met (1.5% of the activity compared to benzyloxycarbonyl-Gly-Leu); benzyloxycarbonyl-Phe-Phe + H2O -> benzyloxycarbonyl-Phe + Phe (1.5% of the activity compared to benzyloxycarbonyl-Gly-Leu); dibenzyloxycarbonyl-Lys-Leu + H2O -> dibenzyloxycarbonyl-Lys + Leu (5.2% of the activity compared to benzyloxycarbonyl-Gly-Leu); Gly-Leu-Gly + H2O -> ? (3% of the activity compared to benzyloxycarbonyl-Gly-Leu); Gly-Leu-Tyr + H2O -> ? (12% of the activity compared to benzyloxycarbonyl-Gly-Leu); no hydrolysis of benzyloxycarbonyl-Leu-Leu, benzyloxycarbonyl-Leu-Phe, dibenzyloxycarbonyl-Lys-Phe, benzyloxycarbonyl-Phe-Ser, benzyloxycarbonyl-His-Leu, benzyloxycarbonyl-Pro-Try, benzyloxycarbonyl-Gly-Gly-Leu, benzyloxycarbonyl-Gly-Gly-Phe, benzyloxycarbonyl-Gly-Leu-NH2, benzyloxycarbonyl-Gly-Phe-NH2, benzyloxycarbonyl-Ala-Phe-NH2, benzyloxycarbonyl-Phe-Leu-NH2, benzyloxycarbonyl-Phe-Leu-NH2 and Gly-Leu
Metals and ions: Cd2+ (can reverse the inhibition by chelating agents); Co2+ (can reverse the inhibition by chelating agents at a concentration of 0.1 mM, reactivation of 62%, inhibits the enzyme at higher concentrations, 10 mM); Mn2+ (can reverse the inhibition by chelating agents); Zn2+ (can reverse the inhibition by chelating agents at a concentration of 0.1 mM, reactivation of 88%, inhibits the enzyme at higher concentrations, 10 mM)
Inhibitors (-): 1,10-phenanthroline (Ki: 0.035 mM, reversible by addtion of bivalent metal ions like Zn2+, Co2+, Cd2+ and Mn2+); Ag+ (complete inhibition at a concentration of 1 mM); diisopropylphosphorofluoridate (no inhibition); EDTA (Ki: 0.013 mM, reversible by addtion of bivalent metal ions like Zn2+, Co2+, Cd2+ and Mn2+, Zn2+ and Co2+, at a concentration of 0.1 mM, are most effecient with 88% and 62% reactivation); iodoacetamide (90% inhibition at a concentration of 5 mM); iodoacetate (40% inhibition at a concentration of 5 mM, irreversible inhibition, no reactivation by addition of bivalent metal ions or SH-protecting reagents like cysteine and beta-mercaptomethanol); p-chloromercuribenzoate (irreversible inhibition, no reactivation by addition of bivalent metal ions or SH-protecting reagents like cysteine and beta-mercaptomethanol)
Specific activity: 230 µmol/min/mg (purified enzyme)
pH optimum: 6-6.2 (benzyloxycarbonyl-Gly-Leu as substrate, in presence of 0.5 M NaCl)
Purification: 400fold

Gabriely, G.; Kama, R.; Gerst, J.E. Involvement of specific COPI subunits in protein sorting from the late endosome to the vacuole in yeast (2007), Mol. Cell. Biol., 27, 526-540.
Organisms: Saccharomyces cerevisiae
Localisation: membrane (integral membrane protein, destined for the vacuolar lumen)
Variants: CPS1 accumulates at an aberrant late endosomal compartment in mutants of the COPIB subcomplex. CPS1 is not delivered to the vacuolar lumen in COPIb mutants. Only mutations in COPIb subunits have an effect upon CPS1 sorting, whereas in COPIf mutants CPS1 localizes to the vacuolar lumen
Cloning: plasmid pGFP-CPS1, which expresses GFP-CPS1
Names used: carboxypeptidase S; CPS1

Watson, H.; Bonifacino, J.S. Direct binding to Rsp5p regulates ubiquitination-independent vacuolar transport of Sna3p (2007), Mol. Biol. Cell, 18, 1781-1789.
Organisms: Saccharomyces cerevisiae
Localisation: membrane (sorting of integral membrane protein Cps1p into the luminal vesicles of multivesicular bodies)
Variants: GFP-Cps1p accumulates in a prevacuolar compartment as well as on the limiting membrane of the vacuole in rps5WW1-3 cells with WW domain mutations. In rsp5L733S cells, GFP-Cps1p is detectable in the lumen of the vacuole, some is also found on the limiting membrane of the vacuole. In bsd2delta cells, GFP-Cps1p accumulates in the limiting membrane of the vacuole. In tul1delta cells sorting is also impaired. No defect in GFP-Cps1p vacuolar sorting in sna3delta cells
Cloning: GFP-Cps1p expressed in rsp5delta cells expressing wild-type or mutant HA-Rsp5p with WW domain mutations W257A, W359A, and W415A. GFP-Cps1p expressed in rsp5delta cells expressing HARsp5pWT, HA-rsp5pL733S or HA-rsp5G555D. GFP-Cps1p expressed in tul1delta cells, bsd2delta cells and sna3delta cells
Application: sorting of Cps1p into the luminal vesicles of multivesicular bodies requires ubiquitination of their cytosolic domains by the ubiquitin ligases Rsp5p and/or Tul1p, whereas Sna3p, another integral membrane protein, does not require ubiquitination for entry into multivesicular bodies. Sna3p follows an ubiquitination-independent, but Rsp5p-mediated, sorting pathway to the vacuole
Names used: carboxypeptidase S; Cps1p